NBP1, Nbp1p (Saccharomyces cerevisiae S288c)

Lipid-related gene in the LIPID MAPS Proteome Database (LMP007016). Gene ID 851180. UniProt P52919.

Synonyms: -
Alternate names: Nbp1p
Subunit: Interacts with NDC1 and MPS2. {ECO:0000269 PubMed:16436507}.
GO function: lipid binding (IDA)
GO process: establishment of spindle pole body localization to nuclear envelope (IMP); spindle pole body duplication (IMP)
GO component: central plaque of spindle pole body (IDA); integral component of nuclear inner membrane (IDA); spindle pole body (IDA)
Domains: Nap binding NBP1, fungi